Organism: Streptococcus mutans serotype c (strain ATCC 700610 / UA159)

Sub-pathway: N-acetyl-alpha-D-glucosamine 1-phosphate from alpha-D-glucosamine 6-phosphate (route II)
Step 2 of 2: Bifunctional protein GlmU, gene glmU (SMU_1635), UniProt Q8DSX2, EC 2.7.7.23, 2.3.1.157
  alpha-D-glucosamine 1-phosphate + acetyl-CoA = N-acetyl-alpha-D-glucosamine 1-phosphate + CoA + H(+) [RHEA:13725]
  N-acetyl-alpha-D-glucosamine 1-phosphate + UTP + H(+) = UDP-N-acetyl-alpha-D-glucosamine + diphosphate [RHEA:13509]
  Cofactors: Mg(2+)
  Location: Cytoplasm
  Evidence for the pathway: by sequence model

Sub-pathway: UDP-N-acetyl-alpha-D-glucosamine from N-acetyl-alpha-D-glucosamine 1-phosphate
Step 1 of 1: Bifunctional protein GlmU, gene glmU (SMU_1635), UniProt Q8DSX2, EC 2.7.7.23, 2.3.1.157
  alpha-D-glucosamine 1-phosphate + acetyl-CoA = N-acetyl-alpha-D-glucosamine 1-phosphate + CoA + H(+) [RHEA:13725]
  N-acetyl-alpha-D-glucosamine 1-phosphate + UTP + H(+) = UDP-N-acetyl-alpha-D-glucosamine + diphosphate [RHEA:13509]
  Cofactors: Mg(2+)
  Location: Cytoplasm
  Function: Catalyzes the last two sequential reactions in the de novo biosynthetic pathway for UDP-N-acetylglucosamine (UDP-GlcNAc). The C-terminal domain catalyzes the transfer of acetyl group from acetyl coenzyme A to glucosamine-1-phosphate (GlcN-1-P) to produce N-acetylglucosamine-1-phosphate (GlcNAc-1-P), which is converted into UDP-GlcNAc by the transfer of uridine 5-monophosphate (from uridine 5-triphosphate), a reaction catalyzed by the N-terminal domain.
  Evidence for the pathway: by sequence model

Pathway: UDP-N-acetyl-alpha-D-glucosamine biosynthesis (nucleotide-sugar biosynthesis) in Streptococcus mutans serotype c (strain ATCC 700610 / UA159).
